Organism: Bos taurus
Type: enzyme
General function: Translation, ribosomal structure and biogenesis
Specific function: Removes the N-terminal methionine from nascent proteins. The N-terminal methionine is often cleaved when the second residue in the primary sequence is small and uncharged (Met-Ala-, Cys, Gly, Pro, Ser, Thr, or Val).

## Associated metabolites
Cobalt

Protein: Methionine aminopeptidase (UniProt Q862K9, BMDBP00794)